GIMAP5 (Homo sapiens): relations recorded in Comparative Toxicogenomics Database
Gene-to-gene relations here were derived automatically, often by joining two papers through a shared chemical. They need not mean that one gene acts on the other.

GIMAP5 is affected by 2,3,7,8-tetrachlorodibenzodioxine [PMID 22298810, 34747641]; CGP 52608 [PMID 28238834]; N-Nitrosopyrrolidine [PMID 32234424]; S-(1,2-dichlorovinyl)-L-cysteine [PMID 35811015]; Vitamin E [PMID 19244175]; aflatoxin B1 [PMID 27153756]; benzo[a]pyrene [PMID 27901495]; lipopolysaccharide [PMID 35811015]; nickel atom [PMID 23195993]; ozone [PMID 35430440]; silicon dioxide [PMID 23806026].
GIMAP5 is in a complex with RORA.